RHEA:25257: N-acylglucosamine-6-phosphate 2-epimerase

Enzyme classification: EC 5.1.3.9, N-acylglucosamine-6-phosphate 2-epimerase
Equation: N-acetyl-D-glucosamine 6-phosphate = aldehydo-N-acetyl-D-mannosamine 6-phosphate
Participants:
- N-acetyl-D-glucosamine 6-phosphate [N-acetyl-D-glucosamine 6-phosphate(2−)]: CHEBI:57513; formula C8H14NO9P, charge -2; SMILES CC(=O)N[C@H]1C(O)O[C@H](COP(=O)([O-])[O-])[C@@H](O)[C@@H]1O
- aldehydo-N-acetyl-D-mannosamine 6-phosphate [N-acetyl-D-mannosamine 6-phosphate(2−)]: CHEBI:58557; formula C8H14NO9P, charge -2; SMILES CC(=O)N[C@H](C=O)[C@@H](O)[C@H](O)[C@H](O)COP(=O)([O-])[O-]
Reaction SMILES (left to right): CC(=O)N[C@H]1C(O)O[C@H](COP(=O)([O-])[O-])[C@@H](O)[C@@H]1O>>CC(=O)N[C@H](C=O)[C@@H](O)[C@H](O)[C@H](O)COP(=O)([O-])[O-]
Status: approved, chemically balanced.
Gene Ontology function: GO:0047465 N-acylglucosamine-6-phosphate 2-epimerase activity
Cross-references: EcoCyc NANE-RXN; MetaCyc NANE-RXN; KEGG R02087
Specific form of: an N-acyl-D-glucosamine 6-phosphate = an N-acyl-D-mannosamine 6-phosphate (RHEA:23932)

Enzymes curated in Swiss-Prot (144 proteins, 140 organisms):
- Clostridium perfringens (strain 13 / Type A): nanE, N-acetylmannosamine-6-phosphate 2-epimerase (Q8XNZ3; physiological direction right-to-left; experimental; PMID:25320079)
- Fusobacterium nucleatum subsp. nucleatum (strain ATCC 25586 / DSM 15643 / BCRC 10681 / CIP 101130 / JCM 8532 / KCTC 2640 / LMG 13131 / VPI 4355): nanE, N-acetylmannosamine-6-phosphate 2-epimerase (Q8RDN5; physiological direction right-to-left; experimental; PMID:29969107)
- Staphylococcus aureus (strain USA300): nanE, N-acetylmannosamine-6-phosphate 2-epimerase (Q2FJU6; physiological direction right-to-left; experimental; PMID:34437902)
- Vibrio cholerae serotype O1 (strain ATCC 39315 / El Tor Inaba N16961): nanE, N-acetylmannosamine-6-phosphate 2-epimerase (Q9KR62; physiological direction right-to-left; experimental; PMID:29969107)
- Actinobacillus pleuropneumoniae serotype 3 (strain JL03): nanE, N-acetylmannosamine-6-phosphate 2-epimerase (B0BSI0; physiological direction right-to-left; by sequence model)
- Actinobacillus pleuropneumoniae serotype 5b (strain L20): nanE, N-acetylmannosamine-6-phosphate 2-epimerase (A3N350; physiological direction right-to-left; by sequence model)
- Actinobacillus pleuropneumoniae serotype 7 (strain AP76): nanE, N-acetylmannosamine-6-phosphate 2-epimerase (B3GZ03; physiological direction right-to-left; by sequence model)
- Aliivibrio fischeri (strain ATCC 700601 / ES114) (Vibrio fischeri): nanE, N-acetylmannosamine-6-phosphate 2-epimerase (Q5E735; physiological direction right-to-left; by sequence model)
- Borrelia garinii subsp. bavariensis (strain ATCC BAA-2496 / DSM 23469 / PBi) (Borreliella bavariensis): nanE, N-acetylmannosamine-6-phosphate 2-epimerase (Q660M6; physiological direction right-to-left; by sequence model)
- Borreliella afzelii (strain PKo) (Borrelia afzelii): nanE, N-acetylmannosamine-6-phosphate 2-epimerase (Q0SMK9; physiological direction right-to-left; by sequence model)
- Borreliella burgdorferi (strain ATCC 35210 / DSM 4680 / CIP 102532 / B31) (Borrelia burgdorferi): nanE, N-acetylmannosamine-6-phosphate 2-epimerase (O51589; physiological direction right-to-left; by sequence model)
- Borreliella burgdorferi (strain ZS7) (Borrelia burgdorferi): nanE, N-acetylmannosamine-6-phosphate 2-epimerase (B7J2K0; physiological direction right-to-left; by sequence model)
- Brucella melitensis biotype 1 (strain ATCC 23456 / CCUG 17765 / NCTC 10094 / 16M): nanEK, Bifunctional enzyme NanE/NanK (Q8YBP2; physiological direction right-to-left; by similarity)
- Brucella suis biovar 1 (strain 1330): nanEK, Bifunctional enzyme NanE/NanK (Q8FWN5; physiological direction right-to-left; by similarity)
- Caldanaerobacter subterraneus subsp. tengcongensis (strain DSM 15242 / JCM 11007 / NBRC 100824 / MB4) (Thermoanaerobacter tengcongensis): nanE, N-acetylmannosamine-6-phosphate 2-epimerase (Q8R7I7; physiological direction right-to-left; by sequence model)
- Clostridioides difficile (strain 630) (Peptoclostridium difficile): nanE, N-acetylmannosamine-6-phosphate 2-epimerase (Q185B2; physiological direction right-to-left; by sequence model)
- Clostridium perfringens (strain ATCC 13124 / DSM 756 / JCM 1290 / NCIMB 6125 / NCTC 8237 / Type A): nanE, N-acetylmannosamine-6-phosphate 2-epimerase (Q0TUP9; physiological direction right-to-left; by sequence model)
- Clostridium perfringens (strain SM101 / Type A): nanE, N-acetylmannosamine-6-phosphate 2-epimerase (Q0SWI9; physiological direction right-to-left; by sequence model)
- Corynebacterium glutamicum (strain ATCC 13032 / DSM 20300 / JCM 1318 / BCRC 11384 / CCUG 27702 / LMG 3730 / NBRC 12168 / NCIMB 10025 / NRRL B-2784 / 534): nanE, N-acetylmannosamine-6-phosphate 2-epimerase (Q8NMD0; physiological direction right-to-left; by sequence model)
- Corynebacterium glutamicum (strain R): nanE, N-acetylmannosamine-6-phosphate 2-epimerase (A4QH48; physiological direction right-to-left; by sequence model)
- Cutibacterium acnes (strain DSM 16379 / KPA171202) (Propionibacterium acnes): nanE, N-acetylmannosamine-6-phosphate 2-epimerase (Q6A6A0; physiological direction right-to-left; by sequence model)
- Edwardsiella ictaluri (strain 93-146): nanE, N-acetylmannosamine-6-phosphate 2-epimerase (C5B754; physiological direction right-to-left; by sequence model)
- Enterobacter sp. (strain 638): nanE, N-acetylmannosamine-6-phosphate 2-epimerase (A4WDW4; physiological direction right-to-left; by sequence model)
- Enterococcus faecalis (strain ATCC 700802 / V583): nanE, N-acetylmannosamine-6-phosphate 2-epimerase (Q8KU93; physiological direction right-to-left; by sequence model)
- Escherichia coli (strain ATCC 8739 / DSM 1576 / NBRC 3972 / NCIMB 8545 / WDCM 00012 / Crooks): nanE, N-acetylmannosamine-6-phosphate 2-epimerase (B1IQQ6; physiological direction right-to-left; by sequence model)
- Escherichia coli (strain K12 / DH10B): nanE, N-acetylmannosamine-6-phosphate 2-epimerase (B1XHJ6; physiological direction right-to-left; by sequence model)
- Escherichia coli (strain K12 / MC4100 / BW2952): nanE, N-acetylmannosamine-6-phosphate 2-epimerase (C4ZSW1; physiological direction right-to-left; by sequence model)
- Escherichia coli (strain K12): nanE, N-acetylmannosamine-6-phosphate 2-epimerase (P0A761; physiological direction right-to-left; by sequence model)
- Escherichia coli (strain SE11): nanE, N-acetylmannosamine-6-phosphate 2-epimerase (B6I1U1; physiological direction right-to-left; by sequence model)
- Escherichia coli (strain SMS-3-5 / SECEC): nanE, N-acetylmannosamine-6-phosphate 2-epimerase (B1LGI8; physiological direction right-to-left; by sequence model)
- Escherichia coli O127:H6 (strain E2348/69 / EPEC): nanE, N-acetylmannosamine-6-phosphate 2-epimerase (B7UJV6; physiological direction right-to-left; by sequence model)
- Escherichia coli O139:H28 (strain E24377A / ETEC): nanE, N-acetylmannosamine-6-phosphate 2-epimerase (A7ZSB6; physiological direction right-to-left; by sequence model)
- Escherichia coli O157:H7: nanE, N-acetylmannosamine-6-phosphate 2-epimerase (Q8X9G9; physiological direction right-to-left; by sequence model)
- Escherichia coli O157:H7 (strain EC4115 / EHEC): nanE, N-acetylmannosamine-6-phosphate 2-epimerase (B5YSV0; physiological direction right-to-left; by sequence model)
- Escherichia coli O17:K52:H18 (strain UMN026 / ExPEC): nanE, N-acetylmannosamine-6-phosphate 2-epimerase (B7NDK1; physiological direction right-to-left; by sequence model)
- Escherichia coli O1:K1 / APEC: nanE, N-acetylmannosamine-6-phosphate 2-epimerase (A1AGB7; physiological direction right-to-left; by sequence model)
- Escherichia coli O45:K1 (strain S88 / ExPEC): nanE, N-acetylmannosamine-6-phosphate 2-epimerase (B7MBY5; physiological direction right-to-left; by sequence model)
- Escherichia coli O6:H1 (strain CFT073 / ATCC 700928 / UPEC): nanE, N-acetylmannosamine-6-phosphate 2-epimerase (P0A762; physiological direction right-to-left; by sequence model)
- Escherichia coli O6:K15:H31 (strain 536 / UPEC): nanE, N-acetylmannosamine-6-phosphate 2-epimerase (Q0TCP3; physiological direction right-to-left; by sequence model)
- Escherichia coli O7:K1 (strain IAI39 / ExPEC): nanE, N-acetylmannosamine-6-phosphate 2-epimerase (B7NKT4; physiological direction right-to-left; by sequence model)
- Escherichia coli O8 (strain IAI1): nanE, N-acetylmannosamine-6-phosphate 2-epimerase (B7M0T5; physiological direction right-to-left; by sequence model)
- Escherichia coli O9:H4 (strain HS): nanE, N-acetylmannosamine-6-phosphate 2-epimerase (A8A533; physiological direction right-to-left; by sequence model)
- Escherichia fergusonii (strain ATCC 35469 / DSM 13698 / CCUG 18766 / IAM 14443 / JCM 21226 / LMG 7866 / NBRC 102419 / NCTC 12128 / CDC 0568-73): nanE, N-acetylmannosamine-6-phosphate 2-epimerase (B7LRJ1; physiological direction right-to-left; by sequence model)
- Glaesserella parasuis serovar 5 (strain SH0165) (Haemophilus parasuis): nanE, N-acetylmannosamine-6-phosphate 2-epimerase (B8F667; physiological direction right-to-left; by sequence model)
- Haemophilus ducreyi (strain 35000HP / ATCC 700724): nanE, N-acetylmannosamine-6-phosphate 2-epimerase (Q7VKN0; physiological direction right-to-left; by sequence model)
- Haemophilus influenzae (strain ATCC 51907 / DSM 11121 / KW20 / Rd): nanE, N-acetylmannosamine-6-phosphate 2-epimerase (P71340; physiological direction right-to-left; by sequence model)
- Klebsiella aerogenes (Enterobacter aerogenes): nanE, N-acetylmannosamine-6-phosphate 2-epimerase (Q939I2; physiological direction right-to-left; by sequence model)
- Klebsiella pneumoniae subsp. pneumoniae (strain ATCC 700721 / MGH 78578): nanE, N-acetylmannosamine-6-phosphate 2-epimerase (A6TEN5; physiological direction right-to-left; by sequence model)
- Klebsiella variicola (strain 342) (Klebsiella pneumoniae): nanE, N-acetylmannosamine-6-phosphate 2-epimerase (B5XSS5; physiological direction right-to-left; by sequence model)
- Lactiplantibacillus plantarum (strain ATCC BAA-793 / NCIMB 8826 / WCFS1) (Lactobacillus plantarum): nanE, N-acetylmannosamine-6-phosphate 2-epimerase (P59441; physiological direction right-to-left; by sequence model)
- Lactobacillus gasseri (strain ATCC 33323 / DSM 20243 / BCRC 14619 / CIP 102991 / JCM 1131 / KCTC 3163 / NCIMB 11718 / NCTC 13722 / AM63): nanE, N-acetylmannosamine-6-phosphate 2-epimerase (Q040Z7; physiological direction right-to-left; by sequence model)
- Lactobacillus johnsonii (strain CNCM I-12250 / La1 / NCC 533): nanE, N-acetylmannosamine-6-phosphate 2-epimerase (Q74HT0; physiological direction right-to-left; by sequence model)
- Lactococcus lactis subsp. cremoris (strain MG1363): nanE, N-acetylmannosamine-6-phosphate 2-epimerase (A2RKU2; physiological direction right-to-left; by sequence model)
- Lactococcus lactis subsp. cremoris (strain SK11): nanE, N-acetylmannosamine-6-phosphate 2-epimerase (Q02YU5; physiological direction right-to-left; by sequence model)
- Lactococcus lactis subsp. lactis (strain IL1403) (Streptococcus lactis): nanE, N-acetylmannosamine-6-phosphate 2-epimerase (Q9CGC2; physiological direction right-to-left; by sequence model)
- Latilactobacillus sakei subsp. sakei (strain 23K) (Lactobacillus sakei subsp. sakei): nanE, N-acetylmannosamine-6-phosphate 2-epimerase (Q38V36; physiological direction right-to-left; by sequence model)
- Listeria innocua serovar 6a (strain ATCC BAA-680 / CLIP 11262): nanE, N-acetylmannosamine-6-phosphate 2-epimerase (Q926V7; physiological direction right-to-left; by sequence model)
- Listeria monocytogenes serotype 4a (strain HCC23): nanE, N-acetylmannosamine-6-phosphate 2-epimerase (B8DD13; physiological direction right-to-left; by sequence model)
- Listeria monocytogenes serotype 4b (strain CLIP80459): nanE, N-acetylmannosamine-6-phosphate 2-epimerase (C1L0D5; physiological direction right-to-left; by sequence model)
- Listeria monocytogenes serotype 4b (strain F2365): nanE, N-acetylmannosamine-6-phosphate 2-epimerase (Q71VW2; physiological direction right-to-left; by sequence model)
- Listeria monocytogenes serovar 1/2a (strain ATCC BAA-679 / EGD-e): nanE, N-acetylmannosamine-6-phosphate 2-epimerase (Q8Y3N4; physiological direction right-to-left; by sequence model)
- Listeria welshimeri serovar 6b (strain ATCC 35897 / DSM 20650 / CCUG 15529 / CIP 8149 / NCTC 11857 / SLCC 5334 / V8): nanE, N-acetylmannosamine-6-phosphate 2-epimerase (A0AMC4; physiological direction right-to-left; by sequence model)
- Malacoplasma penetrans (strain HF-2) (Mycoplasma penetrans): nanE, N-acetylmannosamine-6-phosphate 2-epimerase (Q8EWM9; physiological direction right-to-left; by sequence model)
- Mycoplasma capricolum subsp. capricolum (strain California kid / ATCC 27343 / NCTC 10154): nanE, N-acetylmannosamine-6-phosphate 2-epimerase (Q2SS69; physiological direction right-to-left; by sequence model)
- Mycoplasma mycoides subsp. mycoides SC (strain CCUG 32753 / NCTC 10114 / PG1): nanE, N-acetylmannosamine-6-phosphate 2-epimerase (Q6MT55; physiological direction right-to-left; by sequence model)
- Mycoplasmopsis pulmonis (strain UAB CTIP) (Mycoplasma pulmonis): nanE, N-acetylmannosamine-6-phosphate 2-epimerase (Q98QJ8; physiological direction right-to-left; by sequence model)
- Oceanobacillus iheyensis (strain DSM 14371 / CIP 107618 / JCM 11309 / KCTC 3954 / HTE831): nanE, N-acetylmannosamine-6-phosphate 2-epimerase (Q8EMP6; physiological direction right-to-left; by sequence model)
- Pasteurella multocida (strain Pm70): nanE, N-acetylmannosamine-6-phosphate 2-epimerase (Q9L6B4; physiological direction right-to-left; by sequence model)
- Pediococcus pentosaceus (strain ATCC 25745 / CCUG 21536 / LMG 10740 / 183-1w): nanE, N-acetylmannosamine-6-phosphate 2-epimerase (Q03HR3; physiological direction right-to-left; by sequence model)
- Photobacterium profundum (strain SS9): nanE, N-acetylmannosamine-6-phosphate 2-epimerase (Q6LPV5; physiological direction right-to-left; by sequence model)
- Proteus mirabilis (strain HI4320): nanE, N-acetylmannosamine-6-phosphate 2-epimerase (B4EZY9; physiological direction right-to-left; by sequence model)
- Salmonella agona (strain SL483): nanE, N-acetylmannosamine-6-phosphate 2-epimerase (B5F7J7; physiological direction right-to-left; by sequence model)
- Salmonella arizonae (strain ATCC BAA-731 / CDC346-86 / RSK2980): nanE, N-acetylmannosamine-6-phosphate 2-epimerase (A9MNY8; physiological direction right-to-left; by sequence model)
- Salmonella paratyphi A (strain ATCC 9150 / SARB42): nanE1, N-acetylmannosamine-6-phosphate 2-epimerase 1 (Q5PG85; physiological direction right-to-left; by sequence model); nanE2, N-acetylmannosamine-6-phosphate 2-epimerase 2 (Q5PLF1; physiological direction right-to-left; by sequence model)
- Salmonella paratyphi B (strain ATCC BAA-1250 / SPB7): nanE, N-acetylmannosamine-6-phosphate 2-epimerase (A9N831; physiological direction right-to-left; by sequence model)
- Salmonella typhi: nanE, N-acetylmannosamine-6-phosphate 2-epimerase (P60668; physiological direction right-to-left; by sequence model)
- Salmonella typhimurium (strain LT2 / SGSC1412 / ATCC 700720): nanE1, N-acetylmannosamine-6-phosphate 2-epimerase 1 (P60631; physiological direction right-to-left; by sequence model); nanE2, N-acetylmannosamine-6-phosphate 2-epimerase 2 (Q8ZLQ7; physiological direction right-to-left; by sequence model)
- Shigella boydii serotype 18 (strain CDC 3083-94 / BS512): nanE, N-acetylmannosamine-6-phosphate 2-epimerase (B2U1W1; physiological direction right-to-left; by sequence model)
- Shigella boydii serotype 4 (strain Sb227): nanE, N-acetylmannosamine-6-phosphate 2-epimerase (Q31W92; physiological direction right-to-left; by sequence model)
- Shigella dysenteriae serotype 1 (strain Sd197): nanE, N-acetylmannosamine-6-phosphate 2-epimerase (Q32BB6; physiological direction right-to-left; by sequence model)
- Shigella flexneri: nanE, N-acetylmannosamine-6-phosphate 2-epimerase (P59442; physiological direction right-to-left; by sequence model)
- Shigella flexneri serotype 5b (strain 8401): nanE, N-acetylmannosamine-6-phosphate 2-epimerase (Q0T067; physiological direction right-to-left; by sequence model)
- Shigella sonnei (strain Ss046): nanE, N-acetylmannosamine-6-phosphate 2-epimerase (Q3YX25; physiological direction right-to-left; by sequence model)
- Shouchella clausii (strain KSM-K16) (Alkalihalobacillus clausii): nanE, N-acetylmannosamine-6-phosphate 2-epimerase (Q5WK54; physiological direction right-to-left; by sequence model)
- Staphylococcus aureus (strain COL): nanE, N-acetylmannosamine-6-phosphate 2-epimerase (Q5HJ50; physiological direction right-to-left; by sequence model)
- Staphylococcus aureus (strain JH1): nanE, N-acetylmannosamine-6-phosphate 2-epimerase (A6TYA2; physiological direction right-to-left; by sequence model)
- Staphylococcus aureus (strain JH9): nanE, N-acetylmannosamine-6-phosphate 2-epimerase (A5IPI5; physiological direction right-to-left; by sequence model)
- Staphylococcus aureus (strain MRSA252): nanE, N-acetylmannosamine-6-phosphate 2-epimerase (Q6GJZ8; physiological direction right-to-left; by sequence model)
- Staphylococcus aureus (strain MSSA476): nanE, N-acetylmannosamine-6-phosphate 2-epimerase (Q6GCF3; physiological direction right-to-left; by sequence model)
- Staphylococcus aureus (strain MW2): nanE, N-acetylmannosamine-6-phosphate 2-epimerase (Q8NYC4; physiological direction right-to-left; by sequence model)
- Staphylococcus aureus (strain Mu3 / ATCC 700698): nanE, N-acetylmannosamine-6-phosphate 2-epimerase (A7WXZ6; physiological direction right-to-left; by sequence model)
- Staphylococcus aureus (strain Mu50 / ATCC 700699): nanE, N-acetylmannosamine-6-phosphate 2-epimerase (P65516; physiological direction right-to-left; by sequence model)
- Staphylococcus aureus (strain N315): nanE, N-acetylmannosamine-6-phosphate 2-epimerase (P65517; physiological direction right-to-left; by sequence model)
- Staphylococcus aureus (strain NCTC 8325 / PS 47): nanE, N-acetylmannosamine-6-phosphate 2-epimerase (Q2G157; physiological direction right-to-left; by sequence model)
- Staphylococcus aureus (strain Newman): nanE, N-acetylmannosamine-6-phosphate 2-epimerase (A6QDV0; physiological direction right-to-left; by sequence model)
- Staphylococcus aureus (strain USA300 / TCH1516): nanE, N-acetylmannosamine-6-phosphate 2-epimerase (A8YZE2; physiological direction right-to-left; by sequence model)
- Staphylococcus aureus (strain bovine RF122 / ET3-1): nanE, N-acetylmannosamine-6-phosphate 2-epimerase (Q2YVA8; physiological direction right-to-left; by sequence model)
- Staphylococcus carnosus (strain TM300): nanE, N-acetylmannosamine-6-phosphate 2-epimerase (B9DIJ5; physiological direction right-to-left; by sequence model)
- Staphylococcus haemolyticus (strain JCSC1435): nanE, N-acetylmannosamine-6-phosphate 2-epimerase (Q4L9T7; physiological direction right-to-left; by sequence model)
- Staphylococcus saprophyticus subsp. saprophyticus (strain ATCC 15305 / DSM 20229 / NCIMB 8711 / NCTC 7292 / S-41): nanE, N-acetylmannosamine-6-phosphate 2-epimerase (Q4A094; physiological direction right-to-left; by sequence model)
- Streptococcus agalactiae serotype III (strain NEM316): nanE, N-acetylmannosamine-6-phosphate 2-epimerase (P65518; physiological direction right-to-left; by sequence model)
- Streptococcus agalactiae serotype Ia (strain ATCC 27591 / A909 / CDC SS700): nanE, N-acetylmannosamine-6-phosphate 2-epimerase (Q3K3Z4; physiological direction right-to-left; by sequence model)
- Streptococcus agalactiae serotype V (strain ATCC BAA-611 / 2603 V/R): nanE, N-acetylmannosamine-6-phosphate 2-epimerase (P65519; physiological direction right-to-left; by sequence model)
- Streptococcus gordonii (strain Challis / ATCC 35105 / BCRC 15272 / CH1 / DL1 / V288): nanE, N-acetylmannosamine-6-phosphate 2-epimerase (A8AUI0; physiological direction right-to-left; by sequence model)
- Streptococcus pneumoniae (strain 70585): nanE, N-acetylmannosamine-6-phosphate 2-epimerase (C1C8S3; physiological direction right-to-left; by sequence model)
- Streptococcus pneumoniae (strain ATCC BAA-255 / R6): nanE2, N-acetylmannosamine-6-phosphate 2-epimerase 2 (P65521; physiological direction right-to-left; by sequence model); nanE1, N-acetylmannosamine-6-phosphate 2-epimerase 1 (Q8DPF0; physiological direction right-to-left; by sequence model)
- Streptococcus pneumoniae (strain Taiwan19F-14): nanE, N-acetylmannosamine-6-phosphate 2-epimerase (C1CSU8; physiological direction right-to-left; by sequence model)
- Streptococcus pneumoniae serotype 4 (strain ATCC BAA-334 / TIGR4): nanE2, N-acetylmannosamine-6-phosphate 2-epimerase 2 (P65520; physiological direction right-to-left; by sequence model); nanE1, N-acetylmannosamine-6-phosphate 2-epimerase 1 (Q97Q95; physiological direction right-to-left; by sequence model)
- Streptococcus pyogenes serotype M1: nanE, N-acetylmannosamine-6-phosphate 2-epimerase (P65522; physiological direction right-to-left; by sequence model)
- Streptococcus pyogenes serotype M12 (strain MGAS2096): nanE, N-acetylmannosamine-6-phosphate 2-epimerase (Q1JDM7; physiological direction right-to-left; by sequence model)
- Streptococcus pyogenes serotype M12 (strain MGAS9429): nanE, N-acetylmannosamine-6-phosphate 2-epimerase (Q1JNJ8; physiological direction right-to-left; by sequence model)
- Streptococcus pyogenes serotype M18 (strain MGAS8232): nanE, N-acetylmannosamine-6-phosphate 2-epimerase (P65523; physiological direction right-to-left; by sequence model)
- Streptococcus pyogenes serotype M2 (strain MGAS10270): nanE, N-acetylmannosamine-6-phosphate 2-epimerase (Q1JIP7; physiological direction right-to-left; by sequence model)
- Streptococcus pyogenes serotype M28 (strain MGAS6180): nanE, N-acetylmannosamine-6-phosphate 2-epimerase (Q48VD6; physiological direction right-to-left; by sequence model)
- Streptococcus pyogenes serotype M3 (strain ATCC BAA-595 / MGAS315): nanE, N-acetylmannosamine-6-phosphate 2-epimerase (P0DC68; physiological direction right-to-left; by sequence model)
- Streptococcus pyogenes serotype M3 (strain SSI-1): nanE, N-acetylmannosamine-6-phosphate 2-epimerase (P0DC69; physiological direction right-to-left; by sequence model)
- Streptococcus pyogenes serotype M4 (strain MGAS10750): nanE, N-acetylmannosamine-6-phosphate 2-epimerase (Q1J8K5; physiological direction right-to-left; by sequence model)
- Streptococcus pyogenes serotype M49 (strain NZ131): nanE, N-acetylmannosamine-6-phosphate 2-epimerase (B5XJP1; physiological direction right-to-left; by sequence model)
- Streptococcus pyogenes serotype M5 (strain Manfredo): nanE, N-acetylmannosamine-6-phosphate 2-epimerase (A2RCG2; physiological direction right-to-left; by sequence model)
- Streptococcus pyogenes serotype M6 (strain ATCC BAA-946 / MGAS10394): nanE, N-acetylmannosamine-6-phosphate 2-epimerase (Q5XDY5; physiological direction right-to-left; by sequence model)
- Streptococcus sanguinis (strain SK36): nanE, N-acetylmannosamine-6-phosphate 2-epimerase (A3CK30; physiological direction right-to-left; by sequence model)
- Streptococcus suis: nanE, N-acetylmannosamine-6-phosphate 2-epimerase (P0CB52; physiological direction right-to-left; by sequence model)
- Streptococcus suis (strain 05ZYH33): nanE, N-acetylmannosamine-6-phosphate 2-epimerase (A4VW79; physiological direction right-to-left; by sequence model)
- Streptococcus suis (strain P1/7): nanE, N-acetylmannosamine-6-phosphate 2-epimerase (C5VXY0; physiological direction right-to-left; by sequence model)
- Streptococcus uberis (strain ATCC BAA-854 / 0140J): nanE, N-acetylmannosamine-6-phosphate 2-epimerase (B9DVU8; physiological direction right-to-left; by sequence model)
- Synechococcus elongatus (strain ATCC 33912 / PCC 7942 / FACHB-805) (Anacystis nidulans R2): nanE, N-acetylmannosamine-6-phosphate 2-epimerase (Q31KC5; physiological direction right-to-left; by sequence model)
- Synechococcus sp. (strain ATCC 27144 / PCC 6301 / SAUG 1402/1) (Anacystis nidulans): nanE, N-acetylmannosamine-6-phosphate 2-epimerase (Q5N1J0; physiological direction right-to-left; by sequence model)
- Thermosynechococcus vestitus (strain NIES-2133 / IAM M-273 / BP-1): nanE, N-acetylmannosamine-6-phosphate 2-epimerase (Q8DGQ5; physiological direction right-to-left; by sequence model)
- Vibrio cholerae serotype O1 (strain ATCC 39541 / Classical Ogawa 395 / O395): nanE, N-acetylmannosamine-6-phosphate 2-epimerase (A5F7B9; physiological direction right-to-left; by sequence model)
- Vibrio cholerae serotype O1 (strain M66-2): nanE, N-acetylmannosamine-6-phosphate 2-epimerase (C3LNA0; physiological direction right-to-left; by sequence model)
- Vibrio vulnificus (strain CMCP6): nanE, N-acetylmannosamine-6-phosphate 2-epimerase (Q8D613; physiological direction right-to-left; by sequence model)
- Vibrio vulnificus (strain YJ016): nanE, N-acetylmannosamine-6-phosphate 2-epimerase (Q7MD32; physiological direction right-to-left; by sequence model)
- Yersinia pestis: nanE, N-acetylmannosamine-6-phosphate 2-epimerase (Q8ZCG8; physiological direction right-to-left; by sequence model)
- Yersinia pestis (strain Pestoides F): nanE, N-acetylmannosamine-6-phosphate 2-epimerase (A4TMJ5; physiological direction right-to-left; by sequence model)
- Yersinia pestis bv. Antiqua (strain Antiqua): nanE, N-acetylmannosamine-6-phosphate 2-epimerase (Q1C5U6; physiological direction right-to-left; by sequence model)
- Yersinia pestis bv. Antiqua (strain Nepal516): nanE, N-acetylmannosamine-6-phosphate 2-epimerase (Q1CJY8; physiological direction right-to-left; by sequence model)
- Yersinia pseudotuberculosis serotype I (strain IP32953): nanE, N-acetylmannosamine-6-phosphate 2-epimerase (Q668J7; physiological direction right-to-left; by sequence model)
- Yersinia pseudotuberculosis serotype IB (strain PB1/+): nanE, N-acetylmannosamine-6-phosphate 2-epimerase (B2K948; physiological direction right-to-left; by sequence model)
- Yersinia pseudotuberculosis serotype O:1b (strain IP 31758): nanE, N-acetylmannosamine-6-phosphate 2-epimerase (A7FG95; physiological direction right-to-left; by sequence model)
- Yersinia pseudotuberculosis serotype O:3 (strain YPIII): nanE, N-acetylmannosamine-6-phosphate 2-epimerase (B1JFV9; physiological direction right-to-left; by sequence model)

Literature: PMID:17565386, PMID:25320079, PMID:14285487
